Curated chemical-gene interactions, Comparative Toxicogenomics Database
Organism: Mus musculus

The compound results in decreased expression of mRNA:
- Ccl11, Ccl12, Ccl17, Ccl19, Ccl2, Ccl20, Ccl22, Ccl3, Ccl4, Ccl5, Ccl7, Ccl9, Ccr1, Ccr3, Ccr5, Cx3cl1, Cxcl1, Cxcl10, Cxcl11, Cxcl5, Cxcl9, Cxcr2, Ifng, Il10, Il13ra1, Il17b, Il1a, Il1b, Il1r2, Il3, Il36b, Tnfrsf1b (PMID 19818335)

The compound results in increased expression of mRNA:
- Abcf1, Aimp1, Bcl6, Ccl19, Ccl20, Ccl22, Ccl6, Ccl8, Ccr6, Ccr8, Cx3cl1, Cxcl10, Cxcr2, Cxcr5, Il10, Il11, Il13, Il2rg, Il36a, Il5ra, Il6ra, Il6st, Ltb, Tgfb1, Tnf, Tnfrsf1a, Tnfrsf1b (PMID 19818335)

The compound results in increased expression of protein:
- Cxcl2, Tnf (PMID 19818335)

Compound: neoechinulin (MeSH C015380)
